MNXR194581: reaction in the MetaNetX namespace

Reaction: IC-asc-C9-CoA + O2 = IC-asc-DeltaC9-CoA + H2O2
Mass and charge balanced.
Compounds:
- IC-asc-C9-CoA (MNXM1128540; chebi:166973), C45H63N8O22P3S, charge -4, SMILES C[C@H](CCCCCCC(=O)SCCNC(=O)CCNC(=O)[C@H](O)C(C)(C)COP(=O)([O-])OP(=O)([O-])OC[C@H]1O[C@@H](N2C=NC3=C2N=CN=C3N)[C@H](O)[C@@H]1OP(=O)([O-])[O-])O[C@@H]1O[C@@H](C)[C@H](OC(=O)C2=CNC3=C2C=CC=C3)C[C@H]1O
- O2 (MNXM735438; chebi:15379), O2, charge 0, SMILES O=O
- IC-asc-DeltaC9-CoA (MNXM1128541; chebi:166974), C45H61N8O22P3S, charge -4, SMILES C[C@H](CCCC/C=C/C(=O)SCCNC(=O)CCNC(=O)[C@H](O)C(C)(C)COP(=O)([O-])OP(=O)([O-])OC[C@H]1O[C@@H](N2C=NC3=C2N=CN=C3N)[C@H](O)[C@@H]1OP(=O)([O-])[O-])O[C@@H]1O[C@@H](C)[C@H](OC(=O)C2=CNC3=C2C=CC=C3)C[C@H]1O
- H2O2 (MNXM732620; chebi:16240), H2O2, charge 0, SMILES [H]OO[H]

The same reaction in each source database:
- Rhea 66236: IC-asc-C9-CoA + O2 = IC-asc-DeltaC9-CoA + H2O2
